Type: protein
Organism: Homo sapiens

Targets:
1. [this protein] down-regulates the activity of SLC12A3 (indirect). PMID 22342722
2. [this protein] up-regulates the activity of OXSR1 by phosphorylation. PMID 22342722
3. [this protein] up-regulates the activity of SLC12A3 by phosphorylation at Thr50. PMID 22342722
4. [this protein] up-regulates the activity of STK39 by phosphorylation at Ser371, Thr231. PMID 16990453
5. [this protein] down-regulates the activity of [this protein] by phosphorylation at Ser335. PMID 25542968

Regulator: WNK4
Identifier: Q96J92
Protein name: Serine/threonine-protein kinase WNK4